Pathway: glycerophospholipid metabolism
Organism: Shewanella sp. (strain MR-7)

Class: Membrane lipid metabolism

Member: Glycerol-3-phosphate dehydrogenase [NAD(P)+], gene gpsA (Shewmr7_0046), UniProt Q0I0Q3, EC 1.1.1.94
  dihydroxyacetone phosphate + NADH + H(+) => sn-glycerol 3-phosphate + NAD(+) [RHEA:11092]
  dihydroxyacetone phosphate + NADPH + H(+) => sn-glycerol 3-phosphate + NADP(+) [RHEA:11096]
  Location: Cytoplasm
  Function: Catalyzes the reduction of the glycolytic intermediate dihydroxyacetone phosphate (DHAP) to sn-glycerol 3-phosphate (G3P), the key precursor for phospholipid synthesis.
  Evidence for the pathway: by sequence model
